enviPath rule 4-Hydroxypyridine derivative + 1-Hydroxy-2-unsubstituted aromatic > 3,4-Dihydroxypyridine derivative + 1,2-Dihydroxyaromatic: [H][c:1]1[c:8][#6,#7;a:7][c:6][c:5][c:4]1-[#8;!$([O;H1]c1cccc([O;H1])c1):9][H]>>[#8:9]([H])-[c:4]1[c:5][c:6][#6,#7;a:7][c:8][c:1]1-[#8]([H])

[H][c:1]1[c:8][#6,#7;a:7][c:6][c:5][c:4]1-[#8;!$([O;H1]c1cccc([O;H1])c1):9][H]
[$([O;H1]c(:c):c([O;H1]):[c,n]),$([#7;H2]-c(:c):c([O;H1]):c),$(O[C;H2][C;H2]c1ccccc1)]
[#8:9]([H])-[c:4]1[c:5][c:6][#6,#7;a:7][c:8][c:1]1-[#8]([H])
[$(OC1=[C;R1]C2=C([C;R1]=C1O)[C,N]=CC=C2),$(Oc1cccc(c1O)[N+]([O-])=O)]